Violacein
KEGG compound C21136

## Properties
- Formula: C20H13N3O3
- Exact mass: 343.0957
- Mol weight: 343.33

## Reactions
- Violaceinic acid + Oxygen <=> Violacein + CO2 + H2O (R11136)

## Pathways
- Staurosporine biosynthesis (map00404)
- Metabolic pathways (map01100)
- Biosynthesis of secondary metabolites (map01110)

## Modules
- Violacein biosynthesis, tryptophan => violacein (M00808)

## Classification
- Secondary metabolites in pathway maps [br08011.html] > Biosynthetic pathways and modules of secondary metabolites

## Cross-references
- CAS: 548-54-9
- PubChem: 313046616
- ChEBI: 131914
